Gluconeogenesis in Moraxella sp

Class: Carbohydrate biosynthesis

Member: Triosephosphate isomerase, gene tpiA, UniProt Q01893, EC 5.3.1.1
  D-glyceraldehyde 3-phosphate = dihydroxyacetone phosphate [RHEA:18585]
  Location: Cytoplasm
  Evidence for the pathway: by sequence model
